EC 2.7.1.29, glycerone kinase (SABIO-RK enzyme)
Other names: acetol kinase; ATP:glycerone phosphotransferase; dihydroxyacetone kinase; acetol kinase (phosphorylating)
Class: Transferases > Transferring phosphorous-containing groups > Phosphotransferases with an alcohol group as acceptor

Reactions measured:
- ATP + Dihydroxyacetone <-> Glycerone phosphate + ADP
- Dihydroxyacetone + DhaK <-> Enzyme-ligand complex
- ATP + Glyceraldehyde <-> ADP + Glyceraldehyde 3-phosphate
- ATP + Methylglyoxal <-> ADP + Methylglyoxal phosphate
- ATP + Hydroxyacetone <-> ADP + Hydroxyacetone phosphate